(R)-adrenaline + 3'-phosphoadenylyl sulfate = (R)-adrenaline 4'-O-sulfate + adenosine 3',5'-bisphosphate + H(+)
Rhea reaction RHEA:83343

Left side:
- (R)-adrenaline [(R)-adrenaline(1+)]: CHEBI:71406; formula C9H14NO3, charge 1; SMILES C[NH2+]C[C@H](O)c1ccc(O)c(O)c1
- 3'-phosphoadenylyl sulfate [3'-phosphonato-5'-adenylyl sulfate(4−)]: CHEBI:58339; formula C10H11N5O13P2S, charge -4; SMILES Nc1ncnc2c1ncn2[C@@H]1O[C@H](COP(=O)([O-])OS(=O)(=O)[O-])[C@@H](OP(=O)([O-])[O-])[C@H]1O
Right side:
- (R)-adrenaline 4'-O-sulfate [(R)-adrenaline 4'-O-sulfate zwitterion]: CHEBI:233043; formula C9H13NO6S, charge 0; SMILES C[NH2+]C[C@H](O)c1ccc(OS(=O)(=O)[O-])c(O)c1
- adenosine 3',5'-bisphosphate [adenosine 3',5'-bismonophosphate(4−)]: CHEBI:58343; formula C10H11N5O10P2, charge -4; SMILES Nc1ncnc2c1ncn2[C@@H]1O[C@H](COP(=O)([O-])[O-])[C@@H](OP(=O)([O-])[O-])[C@H]1O
- H(+) [hydron]: CHEBI:15378; formula H, charge 1; SMILES [H+]
Reaction SMILES (left to right): C[NH2+]C[C@H](O)C1=CC(O)=C(O)C=C1.NC1=NC=NC2=C1N=CN2[C@@H]1O[C@H](COP(=O)([O-])OS(=O)(=O)[O-])[C@@H](OP(=O)([O-])[O-])[C@H]1O>>C[NH2+]C[C@H](O)C1=CC(O)=C(OS(=O)(=O)[O-])C=C1.NC1=NC=NC2=C1N=CN2[C@@H]1O[C@H](COP(=O)([O-])[O-])[C@@H](OP(=O)([O-])[O-])[C@H]1O.[H+]
Status: approved, chemically balanced.
Gene Ontology function: GO:0004062 aryl sulfotransferase activity
Specific form of: a phenol + 3'-phosphoadenylyl sulfate = an aryl sulfate + adenosine 3',5'-bisphosphate + H(+) (RHEA:12164)

Enzymes curated in Swiss-Prot (2 proteins, 1 organisms):
- Homo sapiens (Human): SULT1A3, Sulfotransferase 1A3 (P0DMM9; physiological direction left-to-right; experimental; PMID:29524394); SULT1A4, Sulfotransferase 1A4 (P0DMN0; physiological direction left-to-right; experimental; PMID:29524394)

Literature: PMID:29524394
